EC 3.1.26.4: ribonuclease H (BRENDA) (part 3 of 9)
Reaction: Endonucleolytic cleavage to 5'-phosphomonoester

Gromiha, M.M. Factors influencing the stability of alpha-helices and beta-strands in thermophilic ribonuclease H (2001), Prep. Biochem. Biotechnol., 31, 103-112.
Organisms: Thermus thermophilus
Protein: thermophilic enzyme
Subunits: determination of the stability of residues in different secondary structures, alpha-helices and beta-strands, of the enzyme, comparison of experimental and computational data, correlation of stability in alpha-helices and beta-strands
Thermal stability: structures and mechanism of thermostability
Stability: calculation of stability versus hydrophobicity and residue contacts
Names used: ribonuclease H; RNase H

Rydberg, B.; Game, J. Excision of misincorporated ribonucleotides in DNA by RNase H (type 2) and FEN-1 in cell-free extracts (2002), Proc. Natl. Acad. Sci. USA, 99, 16654-16659.
Organisms: Escherichia coli, Homo sapiens, Pyrococcus furiosus, Saccharomyces cerevisiae
Protein: gene rnhb, type 2 enzyme, wild-type DY330 and knock-out strain [Escherichia coli]; RNase H1 is a type 2 enzyme [Homo sapiens]; type 2 enzyme [Pyrococcus furiosus, Saccharomyces cerevisiae]
Substrates and products: dsDNA oligonucleotide with a single ribose + H2O -> dsDNA oligonucleotide with 1 nt gap + 5'-monophosphate ribonucleotide (enzyme excises misincorporated ribonucleotides in DNA) [Pyrococcus furiosus]; dsDNA oligonucleotide with a single ribose + H2O -> dsDNA oligonucleotide with 1 nt gap + 5'-monophosphate ribonucleotide (enzyme excises misincorporated ribonucleotides in DNA, enzyme places the first 5' nick, while the second 3' cut is made by FEN-1 protein) [Homo sapiens]; dsDNA oligonucleotide with a single ribose + H2O -> dsDNA oligonucleotide with 1 nt gap + 5'-monophosphate ribonucleotide (preferred substrate, enzyme excises misincorporated ribonucleotides in DNA) [Escherichia coli]; dsDNA oligonucleotide with a stretch of ribonucleotides + H2O -> dsDNA oligonucleotide with 1 nt gap + 5'-monophosphate ribonucleotide (enzyme excises misincorporated ribonucleotides in DNA) [Saccharomyces cerevisiae]; dsDNA oligonucleotides with a single ribose + H2O -> dsDNA oligonucleotides with 1 nt gap + 5'-monophosphate ribonucleotide (preferred substrate, enzyme excises misincorporated ribonucleotides in DNA, enzyme places the first 5' nick, while the second 3' cut is made by Rad27p) [Saccharomyces cerevisiae]; substrate specificity [Escherichia coli, Homo sapiens]; substrate specificity, enzyme plays a role in the repair of misincorporated ribonucleotides rather than or in addition to processing RNA*DNA hybrid molecules [Saccharomyces cerevisiae]; RNA*DNA hybrid + H2O -> ? (very low activity) [Escherichia coli]
Metals and ions: KCl [Escherichia coli, Homo sapiens, Saccharomyces cerevisiae, Pyrococcus furiosus]; Mg2+ [Escherichia coli, Homo sapiens, Saccharomyces cerevisiae, Pyrococcus furiosus]
Source tissue: HeLa cell [Homo sapiens]; JURKAT cell [Homo sapiens]; 90% purified recombinant enzyme [Pyrococcus furiosus]
Variants: construction of several deletion mutants [Saccharomyces cerevisiae]
pH optimum: 7.5 (assay at) [Escherichia coli, Homo sapiens, Saccharomyces cerevisiae, Pyrococcus furiosus]
Temperature optimum: 37 °C (assay at) [Escherichia coli, Homo sapiens, Saccharomyces cerevisiae, Pyrococcus furiosus]
Purification: partially [Homo sapiens, Saccharomyces cerevisiae]
Names used: RNase H [Escherichia coli, Homo sapiens, Saccharomyces cerevisiae]; RNase H type 2 [Saccharomyces cerevisiae]; RNase H(35) [Saccharomyces cerevisiae]; RNase H1 [Homo sapiens]; RNase HII [Escherichia coli, Pyrococcus furiosus]

Haruki, M.; Nogawa, T.; Hirano, N.; Chon, H.; Tsunaka, Y.; Morikawa, M.; Kanaya, S. Efficient cleavage of RNA at high temperatures by a thermostable DNA-linked ribonuclease H (2000), Protein Eng., 13, 881-886.
Organisms: Escherichia coli, Thermus thermophilus
Reaction and mechanism: Endonucleolytic cleavage to a 5'-phosphomonoester (active site residues are Asp10, Gu48, Asp70, His124, Asp134) [Thermus thermophilus]
Substrates and products: PPT-RNA + H2O -> ? (single-stranded, the DNA-linked enzyme mutant shows highly reduced activity compared to the wild-type enzyme, specific cleavage of the 15mer DNA, which is complementary to the polypurine-tract sequence of human immunodeficiency virus-1 RNA) [Thermus thermophilus, Escherichia coli]; RNA*DNA hybrid + H2O -> ? (specific for) [Thermus thermophilus, Escherichia coli]
Specific activity: activity of wild-type and mutant enzymes, determination by spectrophotometric assay, at different temperatures [Thermus thermophilus, Escherichia coli]
Variants: C13A/C63A/C133A/E135C (site-directed mutagenesis, 37% activity compared to the wild-type enzyme) [Escherichia coli]; C13S/C63A/R135C (site-directed mutagenesis, 6.9% activity compared to the wild-type enzyme) [Thermus thermophilus]; C63A (site-directed mutagenesis, 94% activity compared to the wild-type enzyme) [Thermus thermophilus]; C63A/R135C (site-directed mutagenesis, 44% activity compared to the wild-type enzyme) [Thermus thermophilus]; construction of DNA-linked mutant enzyme, by cross-linking of the 15mer DNA, which is complementary to the polypurine-tract sequence of human immunodeficiency virus-1 RNA, i.e. PPT-RNA, to the thiol group of Cys13 or Cys135 of the enzyme, mutants shows 0.69% activity compared to the wild-type enzyme [Thermus thermophilus]; construction of DNA-linked mutant enzyme, by cross-linking of the 15mer DNA, which is complementary to the polypurine-tract sequence of human immunodeficiency virus-1 RNA, i.e. PPT-RNA, to the thiol group of Cys135 of the enzyme, mutant shows 4.2% activity compared to the wild-type enzyme [Escherichia coli]
Subunits: three-dimensional structure of wild-type enzyme [Thermus thermophilus]
pH optimum: 8 (assay at) [Escherichia coli]; 9 (assay at) [Thermus thermophilus]
Temperature optimum: 30 °C (assay at, substrate RNA*DNA hybrid) [Thermus thermophilus, Escherichia coli]; 50 °C (DNA-C135-linked mutant, substrate PPT-RNA) [Escherichia coli]; 65 °C (assay at, substrate PPT-RNA) [Escherichia coli]; 65 °C (wild-type enzyme, assay at, substrate PPT-RNA, DNA-C135-linked mutant enzyme shows optimal activity with this substrate at 65°C) [Thermus thermophilus]
Thermal stability: 50 °C (DNA-linked mutant, loss of 50% activity after 15 min) [Escherichia coli]; 60 °C (DNA-linked mutant, complete inactivation after 15 min) [Escherichia coli]; 90 °C (DNA-linked mutant is almost fully stable after 15 min) [Thermus thermophilus]
Cloning: overexpression of wild-type and mutant enzymes in Escherichia coli strain HB101 [Thermus thermophilus]; overexpression of wild-type and mutant enzymes in strain HB101 [Escherichia coli]
Names used: endoribonuclease H (calf thymus) [Thermus thermophilus]; ERNH [Escherichia coli]; hybrid nuclease [Thermus thermophilus]; hybrid ribonuclease [Thermus thermophilus]; hybridase [Thermus thermophilus]; hybridase (ribonuclease H) [Thermus thermophilus]; ribonuclease H [Thermus thermophilus, Escherichia coli]; RNA*DNA hybrid ribonucleotiohydrolase [Thermus thermophilus]; RNase H [Thermus thermophilus, Escherichia coli]; RNase HI [Thermus thermophilus, Escherichia coli]; TRNH [Thermus thermophilus]

Muroya, A.; Tsuchiya, D.; Ishikawa, M.; Haruki, M.; Morikawa, M.; Kanaya, S.; Morikawa, K. Catalytic center of an archaeal type 2 ribonuclease H as revealed by X-ray crystallographic and mutational analyses (2001), Protein Sci., 10, 707-714.
Organisms: Thermococcus kodakarensis
Protein: type 2 enzyme
Reaction and mechanism: Endonucleolytic cleavage to a 5'-phosphomonoester (the catalytic reaction requires 4 acidic residues, catalytic center and catalytic mechanism of type 1 and type 2 ribonucleases, type 1 enzyme requires a histidine as general base, while type 2 enzyme does not, substrate binding of type 2 enzyme)
Substrates and products: RNA*DNA hybrid + H2O -> ? (the C-terminal domain of type 2 enzyme is involved in the interaction with the substrate)
Metals and ions: Co2+; Mg2+; Mn2+; type 2 enzyme requires divalent cations
KM: 0.00009 mM for RNA*DNA hybrid (wild-type enzyme, pH 8.0, 30°C); 0.00054 mM for RNA*DNA hybrid (mutant D135A, pH 8.0, 30°C); 0.00097 mM for RNA*DNA hybrid (truncated mutant RNase HII-217, pH 8.0, 30°C); 0.00118 mM for RNA*DNA hybrid (mutant E8A, pH 8.0, 30°C); 0.0014 mM for RNA*DNA hybrid (mutant H132A, pH 8.0, 30°C); 0.00155 mM for RNA*DNA hybrid (truncated mutant RNase HII-207, pH 8.0, 30°C); 0.0019 mM for RNA*DNA hybrid (truncated mutant RNase HII-213, pH 8.0, 30°C); 0.00837 mM for RNA*DNA hybrid (truncated mutant RNase HII-203, pH 8.0, 30°C)
Variants: D105A (site-directed mutagenesis, nearly inactive mutant); D135A (site-directed mutagenesis, highly reduced activity compared to the wild-type enzyme); D7A (site-directed mutagenesis, nearly inactive mutant); E8A (site-directed mutagenesis, highly reduced activity compared to the wild-type enzyme); H132A (site-directed mutagenesis, reduced activity compared to the wild-type enzyme); construction of several truncation mutants, comprising residues 1-198, 1-203, 1-207, 1-213, or 1-217 of the wild-type enzyme, the truncated mutants' activities are increased or reduced compared to the wild-type enzyme, overview
pH optimum: 8 (assay at)
Temperature optimum: 30 °C (assay at)
Crystal structure: purified truncated enzyme RNase HII-213, comprising residues 1-213, metal-bound or metal-free, hanging drop vapour diffusion method, 15% w/v PEG 6000, 200 mM MES, pH 6.5, X-ray diffraction structure determinaion and analysis at 3.5 A resolution
Cloning: overexpression of wild-type and several truncated enzymes in Escherichia coli
Purification: recombinant wild-type and truncated enzymes from Escherichia coli
Names used: KOD1; ribonuclease H; RNase H; Tk-RNase HII; type 2 ribonuclease H; type 2 RNase H

Goedken, E.R.; Keck, J.L.; Berger, J.M.; Marqusee, S. Divalent metal cofactor binding in the kinetic folding trajectory of Escherichia coli ribonuclease HI (2000), Protein Sci., 9, 1914-1921.
Organisms: Escherichia coli
Reaction and mechanism: Endonucleolytic cleavage to a 5'-phosphomonoester (Asp10 is critical for activity and involved in binding of divalent metal ion)
Metals and ions: Mg2+ (binding involves Asp10 and is pH-dependent, binds in the active site pocket of the natively folded enzyme only, stabilizes the enzyme conformation, effect of metal binding on enzyme folding kinetics)
KM: folding kinetics of the enzyme with Mg2+ bound or metal-free
Variants: D10A (site-directed mutagenesis, active site mutant, no metal binding, altered folding kinetics in absence of metal ions to the values for wild-type enzyme in presence of metal ions)
Subunits: enzyme folding pathway
pH optimum: folding/unfolding and metal binding at different pH values
Temperature optimum: 25 °C (assay at)
Stability: metal binding stabilizes the enzyme by decreasing its unfolding rate, mechanism
Crystal structure: 4-10 mg/ml purifed recombinant wild-type and mutant D10A enzymes, in 20 mM HEPES, pH 7.0-8.0, 5-15% PEG 3350, hanging drop vapour diffusion method and microseeding, several weeks, X-ray diffraction structure determination and analysis
Cloning: overexpression of wild-type and mutant D10A enzymes in Escherichia coli
Names used: ribonuclease H; ribonuclease HI; RNase H; RNase HI

Fang, S.; Lee, H.J.; Wark, A.W.; Kim, H.M.; Corn, R.M. Determination of ribonuclease H surface enzyme kinetics by surface plasmon resonance imaging and surface plasmon fluorescence spectroscopy (2005), Anal. Chem., 77, 6528-6534.
Organisms: Escherichia coli
Substrates and products: DNA-RNA hybrid + H2O -> ?; DNA/RNA hybrid + H2O -> ?
KM: determination of enzyme surface enzyme kinetics by surface plasmon resonance imaging and surface plasmon fluorescence spectroscopy, kinetic analysis, overview
kcat: 0.95 s-1 for DNA/RNA hybrid (pH 7.8-7.9, 25°C)
Source tissue: commercial preparation
pH optimum: 7.8-7.9 (assay at)
Temperature optimum: 25 °C (assay at)
Storage: -20°C, 25 mM Tris-HCl, pH 7.5, 30 mM NaCl, 0.5 mM EDTA, 5 mM 2-mercaptoethanol, 50% glycerol, stable
Names used: ribonuclease H; RNase H

Chon, H.; Nakano, R.; Ohtani, N.; Haruki, M.; Takano, K.; Morikawa, M.; Kanaya, S. Gene cloning and biochemical characterizations of thermostable ribonuclease HIII from Bacillus stearothermophilus (2004), Biosci. Biotechnol. Biochem., 68, 2138-2147.
Organisms: Geobacillus stearothermophilus
Protein: rnhC (Q6L6Q4) (gene rnhC)
Substrates and products: 12 basepair DNA-DNA duplex + H2O -> ? (oligomeric substrate, cleavage at multiple sites, product identification); 29 basepair DNA-RNA-DNA/DNA + H2O -> ? (oligomeric substrate, cleavage mainly in the middle of the tetraribonucleotide, product identification); M13 DNA-RNA hybrid + H2O -> ?
Metals and ions: KCl (highly activating, best at 100-200 mM salt, KCl is preferred); Mg2+ (required, highest activity at 50 mM); Mg2+ cannot be substituted by Co2+ and Ni2+, and only partially by Mn2+; NaCl (activating, best at 100-200 mM salt)
Inhibitors (-): Co2+ (over 95% inhibition at 5 mM and below); Mn2+ (40% inhibition at 100 mM); Ni2+ (nearly complete inhibition at 5 mM and below)
Subunits: monomer (1 * 33734, amino acid sequence calculation, 1 * 36000, recombinant enzyme, SDS-PAGE)
Molecular weight: 33734 Da (1 * 33734, amino acid sequence calculation, 1 * 36000, recombinant enzyme, SDS-PAGE); 36000 Da (recombinant enzyme, gel filtration)
pH optimum: 8.5-9
Temperature optimum: 70 °C (above)
Temperature range: 30-70 °C (and above, temperature profile)
pI: 8.6 (sequence calculation)
Thermal stability: 55 °C (half-life 10 min)
Cloning: gene rnhC, DNA and amino acid sequence determination and analysis, overexpression of the soluble enzyme in Escherichia coli strain MIC2067(DE3)
Purification: recombinant enzyme to homogeneity from Escherichia coli strain MIC2067(DE3) by ammonium sulfate precipitation, heparin affinity chromatography, and gel filtration
Names used: ribonuclease HIII; RNase HIII

Nowotny, M.; Yang, W. Stepwise analyses of metal ions in RNase H catalysis from substrate destabilization to product release (2006), EMBO J., 25, 1924-1933.
Organisms: Halalkalibacterium halodurans, Homo sapiens
Protein: rnhA (Q9KEI9) [Halalkalibacterium halodurans]
Reaction and mechanism: Endonucleolytic cleavage to a 5'-phosphomonoester (the enzyme performs a two-metal catalysis, with metal A activating the nucleophile and metal B stabilizing the transition state, mechanism and structures, overview) [Halalkalibacterium halodurans]
Natural substrates and products: DNA-RNA hybrid + H2O -> DNA + 5'-phosphonucleotides [Homo sapiens]
Substrates and products: DNA-RNA hybrid + H2O -> ? [Halalkalibacterium halodurans]; DNA-RNA hybrid + H2O -> DNA + 5'-phosphonucleotides (poly-rA/poly-dT substrate, RNase H1 contains an N-terminal domain termed dsRHbd or hybrid binding domain for binding both dsRNA and RNA/DNA hybrid, the RNA strand is recognized by a protein loop, which forms hydrogen bonds with the 2'-OH groups, substrate recognition and binding structure, residues, Y29, R32, R33, W43, R57, K59, K60, R72, and K73 are involved, overview; product: determination of reaction products with less than 20-nucleotides) [Homo sapiens]
Metals and ions: Ca2+ (binding structure) [Halalkalibacterium halodurans]; Mg2+ [Homo sapiens]; Mg2+ (binding structure) [Halalkalibacterium halodurans]; Mn2+ (binding structure) [Halalkalibacterium halodurans]; the enzyme performs a two-metal catalysis, with metal A activating the nucleophile and metal B stabilizing the transition state, mechanism and structures, overview [Halalkalibacterium halodurans]
Variants: D132N (site-directed mutagenesis, crystal structure analysis of the mutant bound to divalent metal ions) [Halalkalibacterium halodurans]; D192N (site-directed mutagenesis, crystal structure analysis of the mutant bound to divalent metal ions) [Halalkalibacterium halodurans]; E188A (site-directed mutagenesis, crystal structure analysis of the mutant bound to divalent metal ions) [Halalkalibacterium halodurans]; K59A/K60A (site-directed mutagenesis in the hybrid binding domain, the mutation abolishes dsRNA binding) [Homo sapiens]; full-length enzymes with defective HBDs indicates that this domain dramatically enhances both the specific activity and processivity of RNase H1 [Homo sapiens]; R32A/R33A (site-directed mutagenesis in the hybrid binding domain outside of the interface, the mutation abolishes dsRNA binding) [Homo sapiens]; R35A (site-directed mutagenesis, the mutant shows a much lower specific activity than the wild-type enzyme) [Homo sapiens]; R57A (site-directed mutagenesis in the hybrid binding domain on the observed nucleic-acid interface, the mutation abolishes dsRNA binding) [Homo sapiens]; R72A/K73A (site-directed mutagenesis in the hybrid binding domain outside of the interface, the mutation abolishes dsRNA binding) [Homo sapiens]; W43A (site-directed mutagenesis in the hybrid binding domain on the observed nucleic-acid interface, the mutation abolishes dsRNA binding, the mutant shows a much lower specific activity than the wild-type enzyme) [Homo sapiens]; Y29F (site-directed mutagenesis in the hybrid binding domain, the mutation abolishes dsRNA binding) [Homo sapiens]
Subunits: modeling and analysis of mutant enzymes structures with bound DNA/RNA hybrid substrates, overview [Halalkalibacterium halodurans]; RNase H1 contains an N-terminal domain known as dsRHbd for binding both dsRNA and RNA/DNA hybrid [Homo sapiens]
pH optimum: 7.9 (assay at) [Homo sapiens]
Temperature optimum: 22 °C (assay at) [Homo sapiens]
Crystal structure: purified recombinant mutant enzymes, with bound metal ions, sitting drop vapour diffusion method, 4°C, 25-30% 2-metyl-2,4-pentanediol, as precipitant, 0.25 M ammonium acetate or 0.2 M NaCl, sodium citrateat pH 5.6, Tris at pH 7.0, or HEPES at pH 7.5, Microseeding with mutant D132N, nick phosphorylation and 20% ethanol at pH 7.0 for mutant E188A, soaking of crystals in solution containing Mg2+, Mn2+, or Ca2+ for 4-24 h, X-ray diffraction structure determination and analysis at 1.5-2.2 A resolution [Halalkalibacterium halodurans]; the enzyme's hybrid binding domain complexed with a 12 bp RNA-DNA hybrid and an 6 bp RNA-DNA hybrid, molecular replacement, hanging drop vapour diffusion method, 21°C, 6 bp complex crystals are obtained with the well solution containing 10% PEG 3350, 0.2 M NaCl, 0.1 M Tris, pH 8.5, 12 bp complex crystals are obtained with 1.2 M NaCl and 0.1 M HEPES, pH 7.5, X-ray diffraction structure determination and anaylsis at 2.7-2.8 A and 2.1-2.2 A resolution, respectively [Homo sapiens]
Cloning: expression of human RNase H1 in Escherichia coli [Homo sapiens]; expression of mutant enzymes in Escherichia coli [Halalkalibacterium halodurans]
Purification: recombinant RNase H1 from Escherichia coli strain BL21(DE3) using affinity and ion exchange chromatography [Homo sapiens]
Names used: RNase H [Halalkalibacterium halodurans]; RNase H1 [Homo sapiens]

Chon, H.; Tadokoro, T.; Ohtani, N.; Koga, Y.; Takano, K.; Kanaya, S. Identification of RNase HII from psychrotrophic bacterium, Shewanella sp. SIB1 as a high-activity type RNase H (2006), FEBS J., 273, 2264-2275.
Organisms: Escherichia coli, Shewanella sp., Shewanella sp. SIB1
Protein: rnhB (P10442) (gene rnhB) [Escherichia coli]; rnhB (Q25C12) (psychrotrophic bacterium, gene rnhB) [Shewanella sp., Shewanella sp. SIB1]
Substrates and products: DNA-RNA hybrid + H2O -> ? [Escherichia coli, Shewanella sp., Shewanella sp. SIB1]; M13 DNA-RNA hybrid + H2O -> ? [Escherichia coli, Shewanella sp., Shewanella sp. SIB1]; substrate cleavage mode of the enzyme, cleavage site specificity [Escherichia coli, Shewanella sp., Shewanella sp. SIB1]
Metals and ions: Co2+ (activates) [Escherichia coli]; Co2+ (activates, best at 0.5 mM) [Shewanella sp.]; KCl (activates best at 110 mM, preferred to NaCl) [Shewanella sp.]; KCl (equally activating as NaCl) [Escherichia coli]; Mg2+ (activates) [Escherichia coli]; Mg2+ (activates, best at 5 mM) [Shewanella sp.]; Mn2+ (activates) [Escherichia coli]; Mn2+ (activates, best at 1 mM, strongly preferred divalent cation) [Shewanella sp.]; no activation by Ca2+, Zn2+, Ba2+, Ni2+, Cu2+, Fe2+, and Sr2+ [Escherichia coli, Shewanella sp.]; NaCl (activates best at 60 mM) [Shewanella sp.]; NaCl (equally activating as KCl) [Escherichia coli]
KM: 0.071 mM for M13 DNA-RNA hybrid (pH 8.5, 15°C, recombinant enzyme) [Shewanella sp.]; 0.075 mM for M13 DNA-RNA hybrid (pH 8.5, 30°C, recombinant enzyme) [Shewanella sp.]; 0.26 mM for M13 DNA-RNA hybrid (pH 8.5, 15°C or 30°C, recombinant enzyme) [Escherichia coli]
Specific activity: 0.31 µmol/min/mg (15°C, pH 8.5, purified recombinant enzyme) [Escherichia coli]; 1.1 µmol/min/mg (30°C, pH 8.5, purified recombinant enzyme) [Escherichia coli]; 7.6 µmol/min/mg (15°C, pH 8.5, purified recombinant enzyme) [Shewanella sp.]; 22 µmol/min/mg (30°C, pH 8.5, purified recombinant enzyme) [Shewanella sp.]
Subunits: monomer (1 * 25000, recombinant enzyme, SDS-PAGE) [Shewanella sp.]
Molecular weight: 25000 Da (recombinant enzyme, gel filtration) [Shewanella sp.]
pH optimum: 10 [Escherichia coli, Shewanella sp.]
pH range: 7.1-12 [Escherichia coli, Shewanella sp.]
Temperature optimum: 40 °C [Shewanella sp.]; 45 °C [Escherichia coli]
Temperature range: 15-60 °C [Escherichia coli, Shewanella sp.]
Thermal stability: 30 °C (half-life about 30 min) [Shewanella sp.]; 30 °C (half-life about 45 min) [Escherichia coli]
Stability: denaturation kinetics, midpoint at about 1.6 M urea and 5°C [Shewanella sp.]; denaturation kinetics, midpoint at about 1.8 M urea and 5°C [Escherichia coli]; metal ion and substrate stabilize the enzyme [Escherichia coli, Shewanella sp.]
Cloning: gene rnhB, DNA and amino acid sequence determination and analysis, overexpression in Escherichia coli strain MIC2067(DE3), a rnhA/rnhB double mutant strain, as 60% soluble and 40% insoluble protein [Shewanella sp.]
Purification: recombinant enzyme from Escherichia coli strain MIC2067(DE3) to homogeneity by heparin affinity chromatography and gel filtration [Shewanella sp.]
Names used: RNase HII [Escherichia coli, Shewanella sp.]; RnhB [Escherichia coli]

Kochiwa, H.; Itaya, M.; Tomita, M.; Kanai, A. Stage-specific expression of Caenorhabditis elegans ribonuclease H1 enzymes with different substrate specificities and bivalent cation requirements (2006), FEBS J., 273, 420-429.
Organisms: Caenorhabditis elegans
Protein: different splicing variants
Substrates and products: M13 DNA-RNA hybrid + H2O -> ? (the enzyme degrades the RNA moiety of the heteroduplex); stage-specific expression of RNAse H1 isozymes with different substrate specificities and divalent cation requirements, claevage specificties, overview
Metals and ions: Mg2+ (a divalent metal ion is required, dependent on the isozyme); Mn2+ (a divalent metal ion is required, dependent on the isozyme)
KM: kinetics of isozymes
Specific activity: 0.057 µmol/min/mg (isozyme RNase H1beta, with Mn2+); 0.07 µmol/min/mg (isozyme RNase H1beta, with Mg2+); 2.1 µmol/min/mg (isozyme RNase H1alpha, with Mn2+); 7 µmol/min/mg (isozyme RNase H1alpha, with Mg2+)
Source tissue: developmental stage-specific expression from L3 to adult stage of RNAse H1 isozymes with different substrate specificities and divalent cation requirements, overview
Cloning: genetic organization of the RNase H1-related gene family, different isozymes by alternative splicing, sequence comparisons of isozymes, overexpression of His-tagged isozymes in Escherichia coli strain BL21(DE3)
Purification: recombinant His-tagged isozymes to near homogeneity from Escherichia coli strain BL21(DE3) by nickel affinity chromatography
Names used: ribonuclease H1; RNase H1

Lima, W.F.; Nichols, J.G.; Wu, H.; Prakash, T.P.; Migawa, M.T.; Wyrzykiewicz, T.K.; Bhat, B.; Crooke, S.T. Structural Requirements at the catalytic site of the heteroduplex substrate for human RNase H1 catalysis (2004), J. Biol. Chem., 279, 36317-36326.
Organisms: Homo sapiens
Reaction and mechanism: Endonucleolytic cleavage to a 5'-phosphomonoester (substrate structure influence on enzyme activity, substrate binding, overview)
Substrates and products: DNA-RNA duplex + H2O -> ? (the enzyme cleaves RNA exclusively in a DNA-RNA heteroduplex, cleavage pattern and site specificity dependent on the substrate structure, overview); no activity with a DNA or a RNA duplex
pH optimum: 7.5 (assay at)
Temperature optimum: 37 °C (assay at)
Cloning: expression of His-tagged enzyme in Escherichia coli strain BL21(DE3)
Purification: recombinant His-tagged enzyme from Escherichia coli strain BL21(DE3) by nickel affinity chromatography
Names used: RNase H1

Tsunaka, Y.; Takano, K.; Matsumura, H.; Yamagata, Y.; Kanaya, S. Identification of single Mn2+ binding sites required for activation of the mutant proteins of E. coli RNase HI at Glu48 and/or Asp134 by X-ray crystallography (2005), J. Mol. Biol., 345, 1171-1183.
Organisms: Escherichia coli
Reaction and mechanism: Endonucleolytic cleavage to a 5'-phosphomonoester (active site residues D10, E48, D70, and D134 are involved in metal ion binding, overview)
Metals and ions: Mn2+ (activates, two single binding sites: site 1 is formed by Glu48, Asp10, and Asp70, site 2 is formed by Asp10 and Asp134, Glu48 and Asp134 are absolutely required for enzyme activation, binding structure and one-to-two metal mechanism, overview)
Variants: D134A/L87A (site-directed mutagenesis, crystal structure analysis with bound Mn2+); E48A/L87A (site-directed mutagenesis, crystal structure analysis with bound Mn2+); E48A/L87A/D134A (site-directed mutagenesis, crystal structure analysis with bound Mn2+)
Crystal structure: purified recombinant enzyme mutants with Mn2+ bound at the active sites, sitting drop vapour diffusion method, 6.7-9.9 mg/ml protein in 20 mM HEPES-NaOH, pH 7.0, 5-10 mm MnCl2, 20-28% PEG 3350, and 10% glycerol, 3 weeks, X-ray diffraction structure determination and analysis at 2.2-2.3 A resolution
Cloning: overexpression of mutant enzymes in strain HB101
Purification: recombinant mutant enzymes from strain HB101 by heparin affinity chromatography
Names used: RNase HI

Chon, H.; Matsumura, H.; Koga, Y.; Takano, K.; Kanaya, S. Crystal structure and structure-based mutational analyses of RNase HIII from Bacillus stearothermophilus: a new type 2 RNase H with TBP-like substrate-binding domain at the N terminus (2006), J. Mol. Biol., 356, 165-178.
Organisms: Geobacillus stearothermophilus
Protein: rnhC (Q6L6Q4)
Reaction and mechanism: Endonucleolytic cleavage to a 5'-phosphomonoester (active site and substrate binding site structures); Endonucleolytic cleavage to a 5'-phosphomonoester (four acidic active-site residues of Bst-RNase HIII: Asp97, Glu98, Asp202, and Glu232, substrate binding and site structure, active site structure and reaction mechanism, overview)
Natural substrates and products: DNA-RNA hybrid + H2O -> DNA + 5'-phosphonucleotides
Substrates and products: 12 basepair DNA-DNA duplex + H2O -> ? (oligomeric substrate, cleavage at multiple sites, product identification); 29 basepair DNA-RNA-DNA/DNA + H2O -> ? (oligomeric substrate, cleavage mainly in the middle of the tetraribonucleotide, product identification); DNA-RNA hybrid + H2O -> DNA + 5'-phosphonucleotides (3H-labeled M13 DNA/RNA hybrid substrate, the N-terminal domain and C-terminal helix are involved in substrate binding, but the former contributes to substrate binding to a higher extent than the latter, overview); M13 DNA-RNA hybrid + H2O -> ?
Metals and ions: Mg2+ (required, best at 50 mM); Mg2+ (the enzyme requires Mn2+ or Mg2+ ions, Mg2+ is preferred, coordinated with Asp97, Glu98, and Asp202); Mn2+ (less active than Mg2+, best at 10 mM); Mn2+ (the enzyme requires Mn2+ or Mg2+ ions, Mg2+ is preferred, coordinated with Asp97, Glu98, and Asp202)
Specific activity: 0.001 µmol/min/mg (below, mutant D97A, with 50 mM Mg2+ or 10 mM Mn2+); 0.0046 µmol/min/mg (mutant E98A, with 10 mM Mn2+); 0.0051 µmol/min/mg (mutant E98A, with 10 mM Mg2+); 0.03 µmol/min/mg (mutant D202A, with 10 mM Mn2+); 0.046 µmol/min/mg (mutant D202A, with 10 mM Mg2+); 0.3 µmol/min/mg (mutant E232A, with 10 mM Mn2+); 0.42 µmol/min/mg (mutant E232A, with 10 mM Mg2+); 1.1 µmol/min/mg (wild-type enzyme, with 10 mM Mn2+); 1.9 µmol/min/mg (wild-type enzyme, with 50 mM Mg2+)
Variants: D202A (site-directed mutagenesis, the mutant shows reduced activity compared to the wild-type enzyme); D202A (site-directed mutagenesis, the mutant shows highly reduced activity compared to the wild-type enzyme); D97A (site-directed mutagenesis, inactive mutant); D97A (site-directed mutagenesis, the mutant shows reduced activity compared to the wild-type enzyme); E232A (site-directed mutagenesis, the mutant shows reduced activity compared to the wild-type enzyme); E98A (site-directed mutagenesis, the mutant shows reduced activity compared to the wild-type enzyme); E98A (site-directed mutagenesis, the mutant shows highly reduced activity compared to the wild-type enzyme); construction of deletion mutants of RNase HIII by truncation of the N-domain, residues 1-79, the C-domain, residues 80-310, the RNase HIIIDELTAC domain, residues 1-299, and C-domainDELTAC, residues 80-299, the mutant show reduced activity, overview
Subunits: the enzyme contains a TBP-like substrate-binding domain at the N terminus; RNase HIII consists of the N-terminal domain and C-terminal RNase H domain, the enzyme contains a TBP-like substrate-binding domain at the N terminus
pH optimum: 8.5 (assay at); 8.5-9
Temperature optimum: 30 °C (assay at)
Crystal structure: purified recombinant enzyme, free or bound to Mg2+ or Mn2+, 6.4-8.0 mg/ml protein in 85 mM Tris-HCl, pH 8.5, 0.17 M lithium sulfate, 25.5% w/v PEG 4000, and 15% v/v glycerol, metal binding by soaking of crystals in 1 mM Mg2+ or Mn2+ containing solution for 24 h, heavy atom derivatization with 10 mM CH3HgCl or K2PtCl6, X-ray diffraction structure determination and analysis at 2.1-2.6 A resolution, modeling; RNase HIII in both metal-free and metal-bound form, 6.4-8.0 mg/ml protein, native enzyme crystals from 85 mM TrisHCl, pH 8.5, 0.17 M lithium sulfate, 25.5% w/v PEG 4000, and 15% v/v glycerol, soaking of crystals in a solution containing 50 mM Mg2+ or Mn2+, preparation of heavy-metal derivatives, X-ray diffraction structure determiation and analysis at 2.1-2.6 A resolution, modelling
Cloning: complementation assay using the enzyme-deficient Escherichia coli strain MIC2067, which shows an RNase H-dependent temperature-sensitive growth phenotype, by wild-type and mutant enzymes, no complementation by the C domian mutant, overview; gene rnhC, overexpression of the soluble enzyme in Escherichia coli strain MIC2067(DE3)
Names used: RNase HIII; type 2 RNase H

Misra, S.; Bennett, J.; Friew, Y.N.; Abdulghani, J.; Irvin-Wilson, C.V.; Tripathi, M.K.; Williams, S.; Chaudhuri, M.; Chaudhuri, G. A type II ribonuclease H from Leishmania mitochondria: an enzyme essential for the growth of the parasite (2005), Mol. Biochem. Parasitol., 143, 135-145.
Organisms: Leishmania donovani, Leishmania major
Protein: Q8WR57 (single copy gene, 3 isozymes A, B, and C of the type II enzyme) [Leishmania donovani]; RNHii (Q8WSZ0) (single copy gene, 3 isozymes A, B, and C of the type II enzyme) [Leishmania major]
Natural substrates and products: the enzyme is required for kinetoplast DNA replication in the mitochondrion, the RNase HIIC is essential for growth of promastigotes and amastigotes [Leishmania donovani, Leishmania major]
Localisation: mitochondrion (the enzyme contains a mitochondrial targeting sequence with the first 40 amino acid residues at the N-terminus, the enzyme is imported into mitochondrial vesicles in vitro, the enzyme is processed after entry into mitochondria) [Leishmania donovani, Leishmania major]
Source tissue: amastigote [Leishmania donovani, Leishmania major]; promastigote [Leishmania donovani, Leishmania major]
Post-translational modification: proteolytic modification (the enzyme is procesed after import into mitochondria) [Leishmania donovani, Leishmania major]
Subunits: x * 53000, about, enzyme precursor, sequence calculation, x * 49000, processed enzyme, SDS-PAGE [Leishmania donovani, Leishmania major]
Molecular weight: 49000 Da (x * 53000, about, enzyme precursor, sequence calculation, x * 49000, processed enzyme, SDS-PAGE) [Leishmania donovani, Leishmania major]; 53000 Da (x * 53000, about, enzyme precursor, sequence calculation, x * 49000, processed enzyme, SDS-PAGE) [Leishmania donovani, Leishmania major]
Cloning: RNase HIIC, DNA and amino acid sequence determination and analysis, expression as His-tagged enzyme in Escherichia coli strain BL21(DE3), genetic complementation of a RNase-deficient Escherichia coli strain fails due to lacking processing of the inactive precursor protein [Leishmania donovani, Leishmania major]
Purification: recombinant His-tagged RNAseHIIC from Escherichia coli strain BL21(DE3) by nickel affinity chromatography [Leishmania donovani, Leishmania major]
Application: pharmacology (the enzyme is a potential target for antileishmanial chemotherapy) [Leishmania donovani, Leishmania major]
Names used: LRNase HII [Leishmania donovani, Leishmania major]; type II ribonuclease H [Leishmania donovani, Leishmania major]